MIBiG BGC0000763: stewartan

Organism: Pantoea stewartii subsp. stewartii DC283 (NCBI taxon 660596)
Biosynthetic class: saccharide
Locus: AF077292.2
Annotation: completeness unknown, quality questionable.

Compounds
- stewartan: bioactivity: biofilm, virulence factor

Genes, in cluster order
- AAC27321.2 (477 aa, + strand): CpsA. predicted role: biosynthetic, additional; domains Bac_transf
- ACO05911.1 (379 aa, + strand): CpsB. predicted role: transport; domains Poly_export
- ACO05912.1 (144 aa, + strand): CpsI
- ACO05913.1 (725 aa, + strand): CpsC. predicted role: biosynthetic, additional
- ACO05914.1 (378 aa, + strand): CpsD
- ACO05915.1 (305 aa, + strand): CpsE. predicted role: biosynthetic, additional; domains Glycos_transf_2
- ACO05916.1 (252 aa, + strand): CpsF. predicted role: biosynthetic, additional; domains Glycos_transf_2
- ACO05917.1 (344 aa, + strand): CpsG. predicted role: biosynthetic, additional; domains Glycos_transf_1
- ACO05918.1 (736 aa, + strand): CpsH
- ACO05919.1 (420 aa, + strand): CpsJ
- ACO05920.1 (407 aa, + strand): CpsK. predicted role: biosynthetic, additional; domains Glycos_transf_1
- ACO05921.1 (390 aa, + strand): CpsL. predicted role: biosynthetic, additional; domains Polysacc_synt
- ACO05922.1 (298 aa, + strand): GalF. predicted role: biosynthetic, additional; domains NTP_transf_3
- ACO05923.1 (68 aa, + strand): GalE

References: doi:10.1016/0008-6215(96)00070-5